Zinc finger protein 775 (gene ZNF775, UniProt A0JNI3, BMDBP01640)

Organism: Bos taurus
Type: enzyme
General function: Involved in nucleic acid binding

Associated metabolites:
trans-Aconitic acid; Zinc